Regulator: KIF7
Type: protein
Organism: Homo sapiens
Identifier: Q2M1P5
Protein name: Kinesin-like protein KIF7

Targets:
1. KIF7 stabilizes GLI1 by binding. PMID 19549984
2. KIF7 stabilizes GLI2 by binding. PMID 19549984
3. KIF7 stabilizes GLI3 by binding. PMID 19592253